FGFR2c/PKCE Axis Controls MCL-1-Mediated Invasion in Pancreatic Ductal Adenocarcinoma Cells: Perspectives for Innovative Target Therapies
The FGFR2c/PKCε Axis Controls MCL-1-Mediated Invasion in Pancreatic Ductal Adenocarcinoma Cells: Perspectives for Innovative Target Therapies. Danilo Ranieri, et al. Biomedicines. 2022 Jul;10(7):1652. PMC9312859, F7

Schematic drawing of FGR2c/PKCε signaling network and its tumorigenic outcomes in PDAC cells. Only when highly expressed and in response to paracrine FGF2, FGFR2c triggers the activation of the FGFR2c/PKCε axis, which simultaneously controls, possibly converging on Extracellular Signaling-Regulated Kinase 1-2 (ERK1/2) pathway, EMT and repression of autophagy, as well as MCL-1-dependent cell survival and invasion.

Text mining of the figure suggests these Homo sapiens genes: MCL1, FGF2, MTOR
Text mining of the figure suggests these Mus musculus genes: Mcl1, Fgf2, Mtor
